Pathway figure: Simplified schematic diagram of transforming growth factor-alpha/epidermal growth factor receptor signaling pathway (TGFA/EGFR)
Paper: Liver Stem Cells and Molecular Signaling Pathways in Hepatocellular Carcinoma. Krit Kitisin, et al. Gastrointest Cancer Res. 2007 Jul-Aug;1(4 Suppl 2):S13-S21. PMC2666844, F6
Candidate Homo sapiens genes, from OCR of the figure and alias matching: TGFA, EGFR, GRB2

Caption: Simplified schematic diagram of transforming growth factor-alpha/epidermal growth factor receptor signaling pathway (TGF-α/EGFR). TGF-α binding to EGFR results in stimulation of the endogenous receptor tyrosine kinase (RTK). The activated membrane-bound EGFR serves as a docking site for recruitment of proteins such as Src homology 2 domain containing (Shc) and growth factor receptor-bound protein2 (Grb2). The signal then activates one of several intracellular signal transduction pathways including protein kinase A (PKA), mitogen-activated protein kinase (MAPK), Jak/Stat, and C-src pathways, which play important roles in cell proliferation. New therapeutic agents such as erlotinib, cetuximab, and lapatinib aim to block this signaling cascade.
